EIF2AK2: pathway-derived functional interactions
Reactome functional interaction network. Organism: Homo sapiens.

- EIF2AK2 acts on [activation, catalysis, same complex, shared input] SPHK1.
- EIF2AK2 acts on [activation, catalysis] EIF2S1, EIF2S2, PTPN2.
- EIF2AK2 acts on [activation, same complex, shared input] ADAR, CENPS, CENPX, DUS2, FAAP100, FAAP20, FAAP24, FANCA, FANCB, FANCC, FANCE, FANCF, FANCG, FANCL, FANCM, HSPA1B, HSPA8, NCK1, NPM1, STAT1, STAT3, TARBP2.
- EIF2AK2 acts on [activation] EIF2A, EIF2S3B, MAP4K4, TRAF6.
- EIF2AK2 acts on [catalysis] CDK1, DHX9, EIF2S3, ILF2, MAP2K6, MAPT, PPP2R5A, SNCA, TP53.
- EIF2AK2 acts on and is inhibited (-) by [activation, inhibition, same complex, shared input] DNAJC3.
- EIF2AK2 inhibits (-) and is acted on by [activation, inhibition, same complex, shared input] PRKRA.
- EIF2AK2 is acted on by [activation] MAVS.
- EIF2AK2 is acted on by [catalysis, same complex, shared input] ISG15.
- EIF2AK2 is acted on by [catalysis, shared input] ARIH1, HERC5, UBE2L6.
- EIF2AK2 is acted on by [catalysis] USP18.
- EIF2AK2 is functionally linked, without direction, to [catalysis, inhibition, same complex, shared input] ILF3.
- EIF2AK2 is functionally linked, without direction, to [same complex, shared input] CD14, CHUK, EHHADH, IKBKB, IKBKG.
- EIF2AK2 is functionally linked, without direction, to [same complex] IRAK1, LY96, MYD88, TIRAP, TOLLIP.
- EIF2AK2 is functionally linked, without direction, to [same reaction] MAPK1, MAPK3, PDGFB, PDGFRB.
- EIF2AK2 is functionally linked, without direction, to [shared input] SUMO1, UBE2I.